MNXR159363: 2-lysophosphatidylethanolamine O-acyl transferase (20:5(5Z,8Z,11Z,14Z,17Z)/20:5(5Z,8Z,11Z,14Z,17Z))

Reaction: 1-20:5(5Z,8Z,11Z,14Z,17Z)-2-lysophosphatidylethanolamine + (5Z,8Z,11Z,14Z,17Z)-eicosapentaenoyl-CoA = Phosphatidylethanolamine(20:5(5Z,8Z,11Z,14Z,17Z)/20:5(5Z,8Z,11Z,14Z,17Z)) + CoA
Not balanced or not checked.

The same reaction in each source database:
- BiGG LPEAT_EPA_EPA_sn2_c (2-lysophosphatidylethanolamine O-acyl transferase (20:5(5Z,8Z,11Z,14Z,17Z)/20:5(5Z,8Z,11Z,14Z,17Z))): Coenzyme A + Phosphatidylethanolamine(20:5(5Z,8Z,11Z,14Z,17Z)/20:5(5Z,8Z,11Z,14Z,17Z)) = Timnodonyl coenzyme A + 1-20:5(5Z,8Z,11Z,14Z,17Z)-2-lysophosphatidylethanolamine
